MNXR179699: acetyl-CoA synthetase (acetate-CoA ligase), putative

Reaction: propanoyl-CoA + AMP = Propinol adenylate + CoA
Not balanced or not checked.
EC numbers: 6.2.1.17 (propionate--CoA ligase)

The same reaction in each source database:
- ModelSEED rxn31220 (acetyl-CoA synthetase (acetate-CoA ligase), putative; R_R00926_c): CoA + Propinol adenylate = AMP + Propionyl-CoA
